Organism: Homo sapiens
Source: DisGeNet, disease

Members (4):
1. APC, AVP, CSF2, LTF

Category: Gastrointestinal Hemorrhage